Candidate Homo sapiens genes, from OCR of the figure and alias matching: NOTCH1, TCEA1, NOTCH2, RBPJ, NOTCH4, NOTCH3

Caption: Notch signaling pathway in detail; for more explanations please see the text, including genetic control of Notch signaling; please note that γ-secretase complex is the location where DAPT acts; also, NICD stand for Notch Intracellular Domain.
Paper: Meeting Between Rumi and Shams in Notch Signaling; Implications for Pain Management: A Narrative Review. Samira Rajaei, et al. Anesth Pain Med. 2019 Feb;9(1):e85279. PMC6412915, Figure 1
Pathway figure: Notch signaling pathway in detail; for more explanations please see the text, including genetic control of Notch signaling; please note that Gamma-secretase complex is the location where DAPT acts; also, NICD stand for Notch Intracellular Domain
